Candidate Homo sapiens genes, from OCR of the figure and alias matching: NRXN1, MLIP, PML, C5orf34, SYT13, LMNA, ORMDL2, TM9SF4, RNF44, ZNF222, ZNF586, ME3, SMIM7, SDR39U1, ZNF701, P3H2, SLC26A11, PURG, HNF4A, GDAP2, TMEM208, SLC7A6OS, FAM218A, TINAG, LDAH, DHX35, TMEM87B, MRM1

Caption: The focus molecules are indicated in bold. One of the link molecules in the merging networks is D-Glucose, important for the milk synthesis and involved in the gluconeogenesis pathway.
Paper: Design and validation of a 90K SNP genotyping assay for the water buffalo (Bubalus bubalis). Daniela Iamartino, et al. PLoS One. 2017;12(10):e0185220. PMC5628821, F6
Pathway figure: Design and validation of a 90K SNP genotyping assay for the water buffalo (Bubalus bubalis)
